Relations of Homo sapiens CACNB1 in Comparative Toxicogenomics Database, through Pathway Commons
Gene-to-gene relations here were derived automatically, often by joining two papers through a shared chemical. They need not mean that one gene acts on the other.

CACNB1 is affected by (-)-epigallocatechin 3-gallate [PMID 22079256]; CGP 52608 [PMID 28238834]; Copper [PMID 30911355]; Vanadium [PMID 19000753]; aflatoxin B1 [PMID 30157460]; all-trans-retinoic acid [PMID 23724009, 33167477]; aristolochic acid A [PMID 33212167]; benzo[a]pyrene [PMID 27901495]; bisphenol A [PMID 29275510]; chelator [PMID 30911355]; disodium selenite [PMID 18175754]; doxorubicin [PMID 29803840]; potassium chromate [PMID 22079256]; silicon dioxide [PMID 25895662]; sulforaphane [PMID 26833863]; sunitinib [PMID 31533062]; urethane [PMID 28818685].
CACNB1 is in a complex with RORA.